MNXR130978: 17beta-estradiol 17-dehydrogenase

Reaction: beta-3-Hydroxyhexobarbital (MNXM164593) + NADP(+) (MNXM5) = 3-oxohexobarbital (MNXM36760) + NADPH (MNXM738702)
Not balanced or not checked.
Compounds:
- beta-3-Hydroxyhexobarbital (MNXM164593; sabiorkM:27255)
- NADP(+) (MNXM5; chebi:58349), C21H25N7O17P3, charge -3, SMILES NC(=O)C1=CC=C[N+]([C@@H]2O[C@H](COP(=O)([O-])OP(=O)([O-])OC[C@H]3O[C@@H](N4C=NC5=C4N=CN=C5N)[C@H](OP(=O)([O-])[O-])[C@@H]3O)[C@@H](O)[C@H]2O)=C1
- 3-oxohexobarbital (MNXM36760; chebi:1643), C12H15N2O4, charge 1, SMILES CN1C(=O)[N+](=O)C(=O)C(C)(C2=CCCCC2)C1=O
- NADPH (MNXM738702; chebi:57783), C21H26N7O17P3, charge -4, SMILES NC(=O)C1=CN([C@@H]2O[C@H](COP(=O)([O-])OP(=O)([O-])OC[C@H]3O[C@@H](N4C=NC5=C4N=CN=C5N)[C@H](OP(=O)([O-])[O-])[C@@H]3O)[C@@H](O)[C@H]2O)C=CC1
EC numbers: 1.1.1.62 (17beta-estradiol 17-dehydrogenase)

The same reaction in each source database:
- SABIO-RK 11985: NADP+ + beta-3-Hydroxyhexobarbital = H+ + NADPH + 3-Oxohexobarbital
